Curated chemical-gene interactions, Comparative Toxicogenomics Database
Organism: Sus scrofa

Effects on cell and tissue processes:
- 4,4'-Diisothiocyanostilbene-2,2'-Disulfonic Acid inhibits the reaction [[PRL protein results in increased transepithelial transport] which results in increased transport of the compound], in Endometrium, Epithelial Cells, Cells, Cultured (PMID 18492821)
- [4,4'-Diisothiocyanostilbene-2,2'-Disulfonic Acid results in decreased transepithelial transport] which results in decreased transport of the compound, in Endometrium, Epithelial Cells, Cells, Cultured (PMID 18492821)
- 5-nitro-2-(3-phenylpropylamino)benzoic acid inhibits the reaction [[PRL protein results in increased transepithelial transport] which results in increased transport of the compound], in Endometrium, Epithelial Cells, Cells, Cultured (PMID 18492821)
- [5-nitro-2-(3-phenylpropylamino)benzoic acid results in decreased transepithelial transport] which results in decreased transport of the compound, in Endometrium, Epithelial Cells, Cells, Cultured (PMID 18492821)
- alpha-cyano-(3,4-dihydroxy)-N-benzylcinnamide inhibits the reaction [[PRL protein results in increased transepithelial transport] which results in increased transport of the compound], in Endometrium, Epithelial Cells, Cells, Cultured (PMID 18492821)
- [alpha-cyano-(3,4-dihydroxy)-N-benzylcinnamide results in decreased transepithelial transport] which results in decreased transport of the compound, in Endometrium, Epithelial Cells, Cells, Cultured (PMID 18492821)
- [Amiloride results in decreased transepithelial transport] which results in decreased transport of the compound, in Endometrium, Epithelial Cells, Cells, Cultured (PMID 18492821)
- Bicarbonates deficiency inhibits the reaction [[PRL protein results in increased transepithelial transport] which results in increased transport of the compound], in Endometrium, Epithelial Cells, Cells, Cultured (PMID 18492821)
- Bumetanide inhibits the reaction [[PRL protein results in increased transepithelial transport] which results in increased transport of the compound], in Endometrium, Epithelial Cells, Cells, Cultured (PMID 18492821)
- [Bumetanide results in decreased transepithelial transport] which results in decreased transport of the compound, in Endometrium, Epithelial Cells, Cells, Cultured (PMID 18492821)
- Chlorides deficiency inhibits the reaction [[PRL protein results in increased transepithelial transport] which results in increased transport of the compound], in Endometrium, Epithelial Cells, Cells, Cultured (PMID 18492821)
- [Cyclic AMP results in increased transepithelial transport] which results in increased transport of the compound, in Endometrium, Epithelial Cells, Cells, Cultured (PMID 18492821)
- [Dinoprostone results in increased transepithelial transport] which results in increased transport of the compound, in Endometrium, Epithelial Cells, Cells, Cultured (PMID 18492821)
- fenamic acid inhibits the reaction [[PRL protein results in increased transepithelial transport] which results in increased transport of the compound], in Endometrium, Epithelial Cells, Cells, Cultured (PMID 18492821)
- [fenamic acid results in decreased transepithelial transport] which results in decreased transport of the compound, in Endometrium, Epithelial Cells, Cells, Cultured (PMID 18492821)
- [PRL protein results in increased transepithelial transport] which results in increased transport of the compound, in Endometrium, Epithelial Cells, Cells, Cultured (PMID 18492821)

Compound: Anions (MeSH D000838)
